Automatic matches of the figure's words to Homo sapiens gene names (unchecked): ATF6, ELF2, ATF4

Caption: ER stress and activation of the UPR signalling pathways. Accumulation of misfolded or unfolded protein aggregates in the ER lumen, a condition known as ER stress, leads to activation of three ER transmembrane proteins, PERK, IRE1, and ATF6. GRP78, a ubiquitous ER chaperone that is normally bound to these ER stress sensors and keeps them inactive, dissociates from them in order to assist with the folding of proteins in the ER lumen. However, this dissociation leads to activation of the 3 UPR pathways. (1) PERK homodimerization and autophosphorylation results in the subsequent phosphorylation of the α subunit of eIF2 which by inhibiting global protein synthesis reduces the ER protein load. ATF4 expression, however, increases upon eIF2α phosphorylation which translocates to the nucleus allowing for transcription of UPR target genes by binding to the UPR response element (UPRE). These genes include CHOP, a proapoptotic transcription factor that results in cell death if ER stress conditions persist, and GADD34, which acts as a negative regulator of the PERK pathway by dephosphorylating eIF2α. (2) IRE1 is activated in a similar manner to PERK by homodimerization and autophosphorylation. Additionally, interaction of misfolded or unfolded proteins with the luminal domain of IRE1 can also further promote its activation. XBP1 mRNA is an IRE1 substrate that undergoes splicing to produce XBP1s, encoding a transcription factor that can lead to upregulation of ER chaperones and other UPR target genes. (3) ATF6 activation leads to its translocation to the Golgi where it is sequentially cleaved by site 1 and site 2 proteases. This leads to the release of the N-terminal ATF6 fragment which translocates to the nucleus, binds to the ER stress response element (ERSE) thereby activating UPR target genes.
Paper: Endoplasmic Reticulum Stress and Lipid Metabolism: Mechanisms and Therapeutic Potential. Sana Basseri, et al. Biochem Res Int. 2012;2012:841362. PMC3238353, F1
Pathway figure: ER stress and activation of the UPR signalling pathways
